# E9QAP4
Organism: Mus musculus

Receptors in cell-cell communication lists:
E9QJS7: listed by OmniPath ligrecextra; stimulation; PMID 31462748, 12417446, 10540231, 11297558, 33992645